A KEGG ortholog group

[Reactions catalysed]
* Acetyl-CoA + 5 Malonyl-CoA + 2 NADPH + 2 H+ <=> 2-Hydroxy-5-methyl-1-naphthoate + 6 CoA + 5 CO2 + 3 H2O + 2 NADP+ (R11125)

[Pathways]
* Biosynthesis of enediyne antibiotics (map01059)
* Metabolic pathways (map01100)
* Biosynthesis of secondary metabolites (map01110)

[Modules]
* Neocarzinostatin naphthoate moiety biosynthesis, malonyl-CoA => 2-hydroxy-5-methyl-1-naphthoate => 2-hydroxy-7-methoxy-5-methyl-1-naphthoyl-CoA (M00830)

[Functional classification]
* KEGG Orthology (KO) > Brite Hierarchies > Protein families: metabolism > Polyketide biosynthesis proteins
* Enzymes > 2. Transferases > 2.3  Acyltransferases > 2.3.1  Transferring groups other than aminoacyl groups > 2.3.1.237  this ortholog
* Polyketide biosynthesis proteins > Polyketide synthase (PKS) > Iterative type I PKS > Bacterial type

Name of this ortholog: neocarzinostatin naphthoate synthase
KEGG ortholog K20422
Symbol: ncsB
EC: 2.3.1.237

[Cross-references]
* COG: COG0331 COG0236 COG3321 COG1028

[References]
* Hang VT et al. In vivo characterization of NcsB3 to establish the complete biosynthesis of the naphthoic acid moiety of the neocarzinostatin chromophore. FEMS Microbiol Lett 311:119-25 (2010) doi:10.1111/j.1574-6968.2010.02075.x
